G protein-coupled receptor 55
KEGG ortholog K08413
Symbol: GPR55

Functional classification:
- KEGG Orthology (KO) > Brite Hierarchies > Protein families: signaling and cellular processes > G protein-coupled receptors
- G protein-coupled receptors > Rhodopsin family > Lipid > Lysophosphatidylinositol

Genes in model organisms:
- Homo sapiens (human): GPR55
- Mus musculus (house mouse): Gpr55
- Rattus norvegicus (rat): Gpr55
- Danio rerio (zebrafish): 793909

Cross-references:
- GO: 0004949

References:
- Sawzdargo M et al. Identification and cloning of three novel human G protein-coupled receptor genes GPR52, PsiGPR53 and GPR55: GPR55 is extensively expressed in human brain. Brain Res Mol Brain Res 64:193-8 (1999) PMID:9931487
- Oka S et al. Identification of GPR55 as a lysophosphatidylinositol receptor. Biochem Biophys Res Commun 362:928-34 (2007) doi:10.1016/j.bbrc.2007.08.078
